Text mining of the figure suggests these Homo sapiens genes: CAMK2D, CAMK2G, BAD, EGFR, AKT1, AKT3, MTOR, RPS6KB1, RPS6KB2, GAB1, GSK3B, CDKN1A, CCND1, SHC1, GRB2, BRAF, ARAF, MAP2K2, MYC, MAPK1, NCK1, PAK1, PAK6, JUN, NCK2, PAK2, PAK4, ABL1, CRKL, ABL2, SRC, PTK2

Caption: Dynamics of phosphosites in the ErbB pathway (the HER2-positive gastric cancer [pre-treatment] group versus the HER2-negative gastric cancer group). Proteins in the ErbB signaling pathway are selected from the KEGG database. Proteins with quantified phosphosites are shown as white boxes with solid lines. Proteins without quantified phosphosites are shown as grey boxes with dotted lines. Differentially expressed phosphosites with significance (log2 |FC| > 1 and p < 0.05) are depicted by a purple line. Differentially expressed phosphosites with a tendency (log2 |FC| > 1 and and 0.05 ≤ p < 0.1) are depicted by a green line.
Paper: Temporal dynamics from phosphoproteomics using endoscopic biopsy specimens provides new therapeutic targets in stage IV gastric cancer. Hidekazu Hirano, et al. Sci Rep. 2022;12:4419. PMC8956597, F3
Pathway figure: Temporal dynamics from phosphoproteomics using endoscopic biopsy specimens provides new therapeutic targets in stage IV gastric cancer
